MNXR163019: TNT nitroreductase 4 Hydroxylamino 2 6 dinitrotoluene

Reaction: 4 Hydroxylamino 2 6 dinitrotoluene (MNXM1091955) + 2 NAD(+) (MNXM8) + H2O (WATER) = 2,4,6-trinitrotoluene (MNXM1094296) + 2 NADH (MNXM10)
Not balanced or not checked.

The same reaction in each source database:
- BiGG TNTR1x (TNT nitroreductase 4 Hydroxylamino 2 6 dinitrotoluene): H2O H2O + 2 Nicotinamide adenine dinucleotide + 4 Hydroxylamino 2 6 dinitrotoluene = H+ + 2 Nicotinamide adenine dinucleotide - reduced + 2 4 6 Trinitrotoluene
